Organism: Homo sapiens
Category: Drug Action

Compounds and other labels in the diagram:
Spectinomycin

Pathway: Spectinomycin Drug Metabolism Action Pathway (PW145020)